MNXR131177: TRANS-RXNBWI-115630.ce.maizeexp.GDP-MANNOSE_GDP-MANNOSE

Reaction: GDP-alpha-D-mannose (MNXM1104188) [side 1] = GDP-alpha-D-mannose (MNXM1104188) [side 2]
Mass and charge balanced. Transport between compartments.

The same reaction in each source database:
- SABIO-RK 12233: GDPmannose [inside] <=> GDPmannose [outside]
- ModelSEED rxn29906 (TRANS-RXNBWI-115630.ce.maizeexp.GDP-MANNOSE_GDP-MANNOSE): GDP-mannose [outside] = GDP-mannose [inside]
- ModelSEED rxn32449 (TR_met840_c_m): GDP-mannose [inside] = GDP-mannose [outside]
- ModelSEED rxn32454 (TRANS-RXNBWI-115630.cg.maizeexp.GDP-MANNOSE_GDP-MANNOSE): GDP-mannose [inside] = GDP-mannose [outside]
